A human disease entry

Genes
* (PPH1) BMPR2 (bone morphogenetic protein receptor type 2)
* (PPH2) SMAD9 (SMAD family member 9)
* (PPH3) CAV1 (caveolin 1)
* (PPH4) KCNK3 (potassium two pore domain channel subfamily K member 3)
* (PPH5) ATP13A3 (ATPase 13A3)
* (PPH6) CAPNS1 (calpain small subunit 1)
* (PPH7) SOX17 (SRY-box transcription factor 17)

Pathways
* TGF-beta signaling pathway (hsa04350)

Networks
* TGFB signaling (nt06507)

Drugs
* Nitric oxide

Name of this disease: Primary pulmonary hypertension
KEGG disease H01619
Category: Cardiovascular disease

Primary pulmonary hypertension (PPH) is a progressive disorder characterised by raised pulmonary-artery pressures with pathological changes in precapillary pulmonary arteries.

Parent group
* Pulmonary arterial hypertension

Classification
* Human diseases in ICD-11 classification > 11 Diseases of the circulatory system > Pulmonary heart disease or diseases of pulmonary circulation > BB01  Pulmonary hypertension
* Pathway-based classification of diseases > Signal transduction > nt06507  TGFB signaling

Cross-references
* ICD-11: BB01
* MeSH: D065627
* OMIM: 178600 615342 615343 615344 265400 620777 621248

References
* Gaine SP and Rubin LJ. Primary pulmonary hypertension. Lancet 352:719-25 (1998) PMID:9729004
* Runo JR and Loyd JE. Primary pulmonary hypertension. Lancet 361:1533-44 (2003) PMID:12737878 [PPH1]
* Rudarakanchana N and Morrell NW. Primary pulmonary hypertension: molecular basis and potential for therapy. Expert Rev Mol Med 6:1-15 (2004) PMID:15005857 [description, gene, pathogen]
* Eddahibi S et al. Pathobiology of pulmonary arterial hypertension. Eur Respir J 20:1559-72 (2002) doi:10.1183/09031936.02.00081302
* Shintani M et al. A new nonsense mutation of SMAD8 associated with pulmonary arterial hypertension. J Med Genet 46:331-7 (2009) PMID:19211612 [PPH2]
* Austin ED et al. Whole exome sequencing to identify a novel gene (caveolin-1) associated with human pulmonary arterial hypertension. Circ Cardiovasc Genet 5:336-43 (2012) PMID:22474227 [PPH3]
* Ma L et al. A novel channelopathy in pulmonary arterial hypertension. N Engl J Med 369:351-361 (2013) PMID:23883380 [PPH4]
* Barozzi C et al. A Combined Targeted and Whole Exome Sequencing Approach Identified Novel Candidate Genes Involved in Heritable Pulmonary Arterial Hypertension. Sci Rep 9:753 (2019) PMID:30679663 [PPH5]
* Postma AV et al. Biallelic variants in the calpain regulatory subunit CAPNS1 cause pulmonary arterial hypertension. Genet Med Open 1:100811 (2023) PMID:38230350 [PPH6]
* Wang TM et al. SOX17 Loss-of-Function Mutation Underlying Familial Pulmonary Arterial Hypertension. Int Heart J 62:566-574 (2021) PMID:33952808 [PPH7]
